CYB5R1 (cytochrome b5 reductase 1)
Signalling relations curated in SPIKE. Organism: Homo sapiens.

- Interacts with: UBQLN4 (IP) [PMID 16713569]; COX6B1 (IP) [PMID 16713569]; CYCS (IP) [PMID 16713569]